Pathway figure: The ETS factor ESE3/EHF represses IL-6 preventing STAT3 activation and expansion of the prostate cancer stem-like compartment
Paper: The ETS factor ESE3/EHF represses IL-6 preventing STAT3 activation and expansion of the prostate cancer stem-like compartment. Domenico Albino, et al. Oncotarget. 2016 Nov 22;7(47):76756-76768. PMC5363547, F8

Caption: Loss of ESE3/EHF leads to upregulation of IL-6 and activation of the JAK/STAT3 pathway with consequent induction of EMT and expansion of the cancer stem cell compartment.
